A drug

## Properties
  Source: Myrica rubra
  Component: Flavonoid, Myricetin, Myricitrin, Diarylheptanoids, Myricanol, Myricanone

## Efficacy
  Antidote

Name of this drug: Myrica rubra bark (Non-JPS)
KEGG drug D09185
Also called: Powdered myrica rubra bark (Non-JPS); Myrica bark; Myricae cortex; Myricae cortex pulveratus

## Classification
  Risk category of Japanese OTC drugs > Third-class OTC drugs > Crude drugs > Myrica rubra bark
  Traditional Chinese Medicine in Japan > Crude drugs > Stomachic and antidiarrheal drugs > Stomachic and antidiarrheal drugs
  Traditional Chinese Medicine in Japan > Crude drugs > Drugs for external use > Drugs for external use
  Crude drugs > Dicot plants: rosids > Myricaceae (bayberry family)
  Drugs listed in the Japanese Pharmacopoeia > Crude drugs (non-JPS)

## Comment
  Myricaceae (bayberry family) Myrica bark; Standards for non-pharmacopoeial crude drugs

## Cross-references
  PubChem: 96025865
